leptin (116-130)
Homo sapiens, Comparative Toxicogenomics Database, MeSH C410793

Leptin (116-130) results in decreased expression of mRNA:
- CCND1, IL1B, MMP9, CD274, TNF (PMID 31499123)

Leptin (116-130) affects the phosphorylation of protein:
- MAPK1, MAPK3, STAT3 (PMID 31499123)

Leptin (116-130) results in increased expression of mRNA:
- CASP2, CDKN1A (PMID 31499123)

Leptin (116-130) results in decreased phosphorylation of protein:
- PIK3R3 (PMID 31499123)

Interactions in context:
- leptin (116-130) inhibits the reaction [LEP protein results in decreased expression of CASP2 mRNA] (PMID 31499123)
- 2-(4-morpholinyl)-8-phenyl-4H-1-benzopyran-4-one promotes the reaction [leptin (116-130) results in decreased expression of CCND1 mRNA] (PMID 31499123)
- 2-(4-morpholinyl)-8-phenyl-4H-1-benzopyran-4-one promotes the reaction [leptin (116-130) results in increased expression of CDKN1A mRNA] (PMID 31499123)
- leptin (116-130) inhibits the reaction [LEP protein results in decreased expression of CDKN1A mRNA] (PMID 31499123)
- leptin (116-130) inhibits the reaction [LEP protein results in increased expression of PCNA mRNA] (PMID 31499123)
- leptin (116-130) inhibits the reaction [LEP protein results in increased expression of PDL1 mRNA] (PMID 31499123)
- leptin (116-130) inhibits the reaction [LEP protein results in increased expression of TNF mRNA] (PMID 31499123)
- 2-(4-morpholinyl)-8-phenyl-4H-1-benzopyran-4-one promotes the reaction [leptin (116-130) results in decreased expression of MMP9 mRNA] (PMID 31499123)

Effects on cell and tissue processes:
- leptin (116-130) affects cellular metabolic process, in Liver, Cell Line, Tumor (PMID 31499123)
- leptin (116-130) affects the reaction [LEP protein results in increased cellular metabolic process], in Liver, Cell Line, Tumor (PMID 31499123)
- leptin (116-130) inhibits the reaction [LEP protein results in increased cellular metabolic process], in Hep G2 Cells (PMID 31499123)
- leptin (116-130) results in decreased cellular metabolic process, in Hep G2 Cells (PMID 31499123)
- [leptin (116-130) affects mitotic cell cycle process] which results in increased G0 to G1 transition, in Hep G2 Cells (PMID 31499123)
- [leptin (116-130) affects mitotic cell cycle process] which results in decreased G2/M transition of mitotic cell cycle, in Hep G2 Cells (PMID 31499123)
- leptin (116-130) affects mitotic cell cycle process, in Hep G2 Cells (PMID 31499123)
- [leptin (116-130) affects mitotic cell cycle process] which results in decreased mitotic S phase, in Hep G2 Cells (PMID 31499123)
